Organism: Fusobacterium nucleatum subsp. nucleatum (strain ATCC 25586 / DSM 15643 / BCRC 10681 / CIP 101130 / JCM 8532 / KCTC 2640 / LMG 13131 / VPI 4355)

Sub-pathway: isopentenyl diphosphate from 1-deoxy-D-xylulose 5-phosphate
Step 1 of 6: 1-deoxy-D-xylulose 5-phosphate reductoisomerase, gene dxr (FN1324), UniProt Q8R622, EC 1.1.1.267
  1-deoxy-D-xylulose 5-phosphate + NADPH + H(+) => 2-C-methyl-D-erythritol 4-phosphate + NADP(+) [RHEA:13717]
  Cofactors: Mg(2+), Mn(2+)
  Evidence for the pathway: by sequence model
Step 2 of 6: 2-C-methyl-D-erythritol 4-phosphate cytidylyltransferase, gene ispD (FN1580), UniProt Q8R6H2, EC 2.7.7.60
  2-C-methyl-D-erythritol 4-phosphate + CTP + H(+) = 4-CDP-2-C-methyl-D-erythritol + diphosphate [RHEA:13429]
  Evidence for the pathway: by sequence model
Step 3 of 6: 4-diphosphocytidyl-2-C-methyl-D-erythritol kinase, gene ispE (FN0021), UniProt Q8R6C8, EC 2.7.1.148
  4-CDP-2-C-methyl-D-erythritol + ATP = 4-CDP-2-C-methyl-D-erythritol 2-phosphate + ADP + H(+) [RHEA:18437]
  Evidence for the pathway: by sequence model
Step 4 of 6: 2-C-methyl-D-erythritol 2,4-cyclodiphosphate synthase, gene ispF (FN1788), UniProt Q8R6E7, EC 4.6.1.12
  4-CDP-2-C-methyl-D-erythritol 2-phosphate = 2-C-methyl-D-erythritol 2,4-cyclic diphosphate + CMP [RHEA:23864]
  Cofactors: a divalent metal cation
  Evidence for the pathway: by sequence model
Step 5 of 6: 4-hydroxy-3-methylbut-2-en-1-yl diphosphate synthase (flavodoxin), gene ispG (FN0478), UniProt Q8RG40, EC 1.17.7.3
  (2E)-4-hydroxy-3-methylbut-2-enyl diphosphate + oxidized [flavodoxin] + H2O + 2 H(+) = 2-C-methyl-D-erythritol 2,4-cyclic diphosphate + reduced [flavodoxin] [RHEA:43604]
  Cofactors: [4Fe-4S] cluster
  Function: Converts 2C-methyl-D-erythritol 2,4-cyclodiphosphate (ME-2,4cPP) into 1-hydroxy-2-methyl-2-(E)-butenyl 4-diphosphate.
  Evidence for the pathway: by sequence model
Step 6 of 6: 4-hydroxy-3-methylbut-2-enyl diphosphate reductase, gene ispH (FN1781), UniProt Q8RI52, EC 1.17.7.4
  isopentenyl diphosphate + 2 oxidized [2Fe-2S]-[ferredoxin] + H2O = (2E)-4-hydroxy-3-methylbut-2-enyl diphosphate + 2 reduced [2Fe-2S]-[ferredoxin] + 2 H(+) [RHEA:24488]
  dimethylallyl diphosphate + 2 oxidized [2Fe-2S]-[ferredoxin] + H2O = (2E)-4-hydroxy-3-methylbut-2-enyl diphosphate + 2 reduced [2Fe-2S]-[ferredoxin] + 2 H(+) [RHEA:24825]
  Cofactors: [4Fe-4S] cluster
  Function: Catalyzes the conversion of 1-hydroxy-2-methyl-2-(E)-butenyl 4-diphosphate (HMBPP) into a mixture of isopentenyl diphosphate (IPP) and dimethylallyl diphosphate (DMAPP). Acts in the terminal step of the DOXP/MEP pathway for isoprenoid precursor biosynthesis.
  Evidence for the pathway: by sequence model

Pathway: isopentenyl diphosphate biosynthesis via DXP pathway (isoprenoid biosynthesis) in Fusobacterium nucleatum subsp. nucleatum (strain ATCC 25586 / DSM 15643 / BCRC 10681 / CIP 101130 / JCM 8532 / KCTC 2640 / LMG 13131 / VPI 4355).
